CDP-diacylglycerol biosynthesis in Salmonella newport (strain SL254)

Class: Phospholipid metabolism

Sub-pathway: CDP-diacylglycerol from sn-glycerol 3-phosphate
Step 1 of 3: Glycerol-3-phosphate acyltransferase, gene plsB (SNSL254_A4578), UniProt B4T1T0, EC 2.3.1.15
  sn-glycerol 3-phosphate + an acyl-CoA = a 1-acyl-sn-glycero-3-phosphate + CoA [RHEA:15325]
  Location: Cell inner membrane; Peripheral membrane protein; Cytoplasmic side
  Evidence for the pathway: by sequence model
